MNXR166912: reaction in the MetaNetX namespace

Reaction: a 1-acyl-sn-glycero-3-phosphocholine (MNXM1108002) + a cardiolipin (MNXM731149) = a 1,2-diacyl-sn-glycero-3-phosphocholine (MNXM1364390) + 1'-[1,2-diacyl-sn-glycero-3-phospho],3'-[1-acyl-sn-glycero-3-phospho]-glycerol (MNXM733508)
Not balanced or not checked.

The same reaction in each source database:
- Rhea 33731: 1'-[1,2-diacyl-sn-glycero-3-phospho],3'-[1-acyl-sn-glycero-3-phospho]-glycerol + a 1,2-diacyl-sn-glycero-3-phosphocholine = a cardiolipin + a 1-acyl-sn-glycero-3-phosphocholine
